Vardenafil Dihydrochloride
Homo sapiens, Comparative Toxicogenomics Database, MeSH D000069058

Vardenafil Dihydrochloride results in decreased activity of protein:
- PDE5A (PMID 15934858)

Effects on cell and tissue processes:
- Vardenafil Dihydrochloride results in increased vasodilation, in Pulmonary Artery (PMID 15464333)
